A biochemical reaction

Equation
ATP + 2-Furoate + CoA <=> AMP + Diphosphate + 2-Furoyl-CoA

Compounds
  ATP (C00002, C10H16N5O13P3)
  CoA (C00010, C21H36N7O16P3S)
  Diphosphate (C00013, H4P2O7)
  AMP (C00020, C10H14N5O7P)
  2-Furoyl-CoA (C00845, C26H38N7O18P3S)
  2-Furoate (C01546, C5H4O3)

Substrate-product pairs
  CoA / 2-Furoyl-CoA (RC00004)
  2-Furoyl-CoA / 2-Furoate (RC00174)

Pathways
  Furfural degradation (map00365)
  Metabolic pathways (map01100)
  Microbial metabolism in diverse environments (map01120)

The reaction described above: 2-furoate:CoA ligase (AMP-forming)
KEGG reaction R02986

Enzymes
  2-furoate---CoA ligase (EC 6.2.1.31)

Orthologs
  2-furoate---CoA ligase (hmfD, K16876)

Cross-references
  RHEA: 19272
